PC (Homo sapiens): relations recorded in HumanCyc
The pairs below are inferred automatically from reactions and complexes. Any citations are for those, not for the pair itself.

PC catalyses a step that follows the step catalysed by MPC1 [PMID 4822737, 4826475, 9585002, 9597748, 10229653, 11945601 and 14 more]; MPC2 [PMID 4822737, 4826475, 9585002, 9597748, 10229653, 11945601 and 14 more].
PC catalyses a step that precedes the step catalysed by CS [PMID 106132, 4826475, 6548474, 6824331, 9585002, 9597748 and 13 more].